Pathway figure: Schematic illustration of the regulatory mechanism of resveratrol on the FGF-2-induced osteoprotegerin synthesis in osteoblast-like MC3T3-E1 cells
Paper: Down-Regulation by Resveratrol of Basic Fibroblast Growth Factor-Stimulated Osteoprotegerin Synthesis through Suppression of Akt in Osteoblasts. Gen Kuroyanagi, et al. Int J Mol Sci. 2014 Oct;15(10):17886-17900. PMC4227195, F6
Possible Homo sapiens genes, matched automatically to the figure's text: AKT3, MAPK11, FGF2, MAPK14, MAPK12, AKT1, AKT2, MAPK13

Caption: Schematic illustration of the regulatory mechanism of resveratrol on the FGF-2-induced osteoprotegerin synthesis in osteoblast-like MC3T3-E1 cells. Resveratrol reduces FGF-2-induced osteoprotegerin synthesis by inhibiting the Akt pathway without affecting p38 MAP kinase or SAPK/JNK and functions at a point upstream of Akt.
